Relations of Homo sapiens PRND in Comparative Toxicogenomics Database, through Pathway Commons
Gene-to-gene relations here were derived automatically, often by joining two papers through a shared chemical. They need not mean that one gene acts on the other.

PRND is affected by BKM120 [PMID 36139627]; CGP 52608 [PMID 28238834]; aflatoxin B1 [PMID 30157460]; benzo[a]pyrene [PMID 27901495, 30157460]; benzo[e]pyrene [PMID 30157460]; clothianidin [PMID 31626844]; formaldehyde [PMID 27905399]; methapyrilene [PMID 30157460]; nickel atom [PMID 24768652, 25583101]; silicon dioxide [PMID 23806026]; sodium arsenite [PMID 17879257]; sotorasib [PMID 36139627]; trametinib [PMID 36139627]; valproic acid [PMID 24383497, 28001369].
PRND is in a complex with RORA.